Automatic matches of the figure's words to Homo sapiens gene names (unchecked): LRG1, SMAD2, SMAD3, SMAD1, SMAD5

Caption: Schematic of potential role of LRG1 in abnormal angiogenesis of diabetic nephropathy associated with TGF-β1 signaling pathway. The black arrowhead lines represent positive crosstalk interactions and process and red flat-ended lines indicate inhibitory effects. (A) ALK5 receptor is widely existed in normal glomerular endothelial cell. The phosphorylation of Smad2/3 resulted from TGF-β1/ALK5 signaling would block angiogenesis by inhibition of EC proliferation, EC migration, and tube formation. (B) Under diabetic-like environment, high glucose leads to upregulation of LRG1. The LRG1 directly binds to endoglin and subsequently increases activation of the ALK1-mediated Smad1/5/8 pathway. It thus induces abnormal angiogenesis by promoting EC proliferation, EC migration, and tube formation. This is beneficial for the development of diabetic nephropathy.
Paper: Role of VEGF-A and LRG1 in Abnormal Angiogenesis Associated With Diabetic Nephropathy. Afei Zhang, et al. Front Physiol. 2020;11:1064. PMC7488177, F2
Pathway figure: Potential role of LRG1 in abnormal angiogenesis of diabetic nephropathy associated with TGFB1 signaling pathway
